D-alanyl carrier protein (gene DLTC, UniProt C0MBD4, HMDBP13863); also called DCP, D-alanine--poly(phosphoribitol) ligase subunit 2

Organism: Streptococcus equi subsp. equi 4047
Specific function: Carrier protein involved in the D-alanylation of lipoteichoic acid (LTA). The loading of thioester-linked D-alanine onto DltC is catalyzed by D-alanine--D-alanyl carrier protein ligase DltA. The DltC-carried D-alanyl group is further transferred to cell membrane phosphatidylglycerol (PG) by forming an ester bond, probably catalyzed by DltD. D-alanylation of LTA plays an important role in modulating the properties of the cell wall in Gram-positive bacteria, influencing the net charge of the cell wall.
Domains: PP-binding (PF00550)

Associated metabolites
Lipoteichoic acid

Pathways
Cationic antimicrobial peptide (CAMP) resistance (map01503); D-Amino acid metabolism (map00470); lipoteichoic acid biosynthesis; Two-component system (map02020)

Gene Ontology
Biological process: lipoteichoic acid biosynthetic process; cell wall organization
Cellular component: cytoplasm
Molecular function: D-alanyl carrier activity

References
PMID 19325880